olprinone
Rattus norvegicus, Comparative Toxicogenomics Database, MeSH C059498

Olprinone results in increased activity of protein:
- Akt1 (PMID 19387321)

Interactions in context:
- zinc protoporphyrin inhibits the reaction [olprinone results in increased activity of AKT1 protein] (PMID 19387321)
- olprinone results in increased expression of and results in increased activity of HMOX1 protein (PMID 19387321)
- zinc protoporphyrin inhibits the reaction [olprinone results in increased activity of HMOX1 protein] (PMID 19387321)
